Relations of Homo sapiens KCNA1 in HumanCyc, through Pathway Commons
The pairs below are inferred automatically from reactions and complexes. Any citations are for those, not for the pair itself.

KCNA1 catalyses a step that follows the step catalysed by SLC24A1.
KCNA1 catalyses a step that precedes the step catalysed by SLC24A1.
KCNA1 controls transport of the chemical potassium(1+) [PMID 9023774, 9230439, 9452476, 9831708, 10025409, 10219239 and 51 more].